Pathway figure: Wnt/Beta-catenin driven mevalonate metabolism promotes EMT
Paper: Mevalonate Metabolism in Cancer Stemness and Trained Immunity. Georg Gruenbacher, et al. Front Oncol. 2018;8:394. PMC6160868, F1
Text mining of the figure suggests these Homo sapiens genes: CTNNB1, ZEB1, ACLY, HMGCS1, HMGCR, MVK, PMVK, MVD, KLHL27, FDPS
Text mining of the figure suggests these Mus musculus genes: Ctnnb1, Zeb1, Acly, Hmgcs1, Hmgcr, Mvk, Pmvk, Mvd, Ipp, Fdps

Caption: Wnt/ß-catenin driven mevalonate metabolism promotes EMT. Mevalonate metabolism is fueled by glycolysis. Glucose-derived pyruvate enters the TCA cycle. Since some citrate is exported into the cytosol for lipogenesis (i.e., mevalonate metabolism and fatty acid synthesis), glutaminolysis generates α-ketoglutarate to replenish TCA cycle intermediates. Canonical Wnt signaling, which can be activated for instance in response to cilia loss, promotes the translocation of β-catenin to the nucleus, where it acts as coactivator of TCF factors in the transcription of target genes. In addition, ß-catenin may stimulate mevalonate metabolism by forming a complex with SREBP2 on the promoters of mevalonate pathway genes, including HMGCR (HMG-CoA reductase, the target of statins). In addition, β-catenin/TCF4 binds directly to the promoter of ZEB1, a key inducer of EMT, and activates its transcription. N-BPs, nitrogen-containing bisphosphonates.
